Neomycin
Sus scrofa, Comparative Toxicogenomics Database, MeSH D009355

Neomycin results in decreased expression of mRNA:
- SLC5A1 (PMID 12927799)

Neomycin results in decreased expression of protein:
- SLC5A1 (PMID 12927799)
